Regulon: mhqR regulon
Species: Bacillus subtilis 168
Database: SubtiWiki
Description: MarR family transcriptional repressor
Regulator gene: transcriptional regulator (MarR family)
Function: regulation of resistance to quinones and diamide
Locus: BSU_13670

Repressed targets (7):
Operon mhqO-mhqP
  - mhqO (BSU_05490), hydroquinone-specific dioxygenase
  - mhqP (BSU_05500), unknown
- azoR2 (BSU_33540), azoreductase
Operon mhqN-mhqO-mhqP
  - mhqN (BSU_05480), unknown
- mhqA (BSU_12870), hydroquinone-specific dioxygenase
Operon mhqE-mhqD
  - mhqE (BSU_19570), dioxygenase/glyoxalase
  - mhqD (BSU_19560), unknown
